Relations of Homo sapiens MRPL3 in Comparative Toxicogenomics Database, through Pathway Commons
Pathway Commons computed the links between genes from records about chemicals. Many just mean that two genes share a chemical or a treatment in the cited papers.

MRPL3 has its state changed by AQP7 [PMID 11972053, 32406909]; AQP9 [PMID 11972053, 19341753, 32406909]; AS3MT [PMID 28537708, 32406909]; CTSL [PMID 23968587, 32406909]; GSTO1 [PMID 16930657, 32406909]; PNP [PMID 12928150, 19248796, 32406909]; SLCO1B1 [PMID 16479312, 32406909].
MRPL3 is affected by Gold [PMID 25523186]; N-methyl-4-phenylpyridinium [PMID 24806433]; Resveratrol [PMID 23557933]; acrolein [PMID 32699268]; aflatoxin B1 [PMID 27153756]; all-trans-retinoic acid [PMID 23724009, 33167477]; alpha-pinene [PMID 32699268]; arsenite(3-) [PMID 32406909]; atrazine [PMID 22378314]; azoxystrobin [PMID 33512557]; benzo[a]pyrene diol epoxide I [PMID 20382639]; bisphenol A [PMID 29275510, 31601247]; copper(II) sulfate [PMID 19549813, 20599845]; ethanol [PMID 29432896]; ozone [PMID 32699268]; paracetamol [PMID 25704631]; perfluorooctanoic acid [PMID 26879310]; ribonucleotide; rotenone [PMID 33512557]; urethane [PMID 28818685]; valproic acid [PMID 25979313]; volatile organic compound [PMID 32699268].
MRPL3 is in a complex with G3BP1.